Reaction: hexadecanoate (MNXM108) + 1-Acyl-sn-glycero-3-phosphoglycerol hexadecanoyl (MNXM147675) = Phosphatidylglycerol dihexadecanoyl (MNXM734043) + H2O (WATER)
Not balanced or not checked.

The same reaction in each source database:
- ModelSEED: H2O + Phosphatidylglycerol dihexadecanoyl = H+ + Palmitate + 1-Acyl-sn-glycero-3-phosphoglycerol hexadecanoyl

Names: Phospholipase A2 (phosphatidylglycerol, n-C16:0) (periplasm); PLIPA2G160pp; Phospholipase A2 (phosphatidylglycerol, n-C16:0); phospholipase A2
EC numbers: 3.1.1.4 (phospholipase A2)
Source identifiers: ModelSEED rxn09161
MetaNetX MNXR135975
